Relations of Homo sapiens LHFPL3 in Comparative Toxicogenomics Database, through Pathway Commons
Pathway Commons computed the links between genes from records about chemicals. Many just mean that two genes share a chemical or a treatment in the cited papers.

LHFPL3 has its expression controlled by INS [PMID 28628672].
LHFPL3 is affected by 3-isobutyl-1-methyl-7H-xanthine [PMID 28628672]; CGP 52608 [PMID 28238834]; aflatoxin B1 [PMID 27153756]; arsenite(3-) [PMID 23974009]; benzo[a]pyrene [PMID 27901495]; benzo[e]pyrene [PMID 30157460]; bisphenol A [PMID 28628672]; butanal [PMID 30002397]; dexamethasone [PMID 28628672]; heptanal [PMID 30002397]; hexanal [PMID 30002397]; indometacin [PMID 28628672]; methapyrilene [PMID 30157460]; nonanal [PMID 30002397]; octanal [PMID 30002397]; pentanal [PMID 30002397]; propanal [PMID 30002397]; valproic acid [PMID 29154799].
LHFPL3 is in a complex with RORA.